Cocaine addiction
KEGG reference pathway map05030
Class: Human Diseases > Substance dependence

Drug addiction is a chronic, relapsing disorder in which compulsive drug-seeking and drug-taking behavior persists despite serious negative consequences.There is strong evidence that the dopaminergic system that projects from the ventral tegmental area (VTA) of the midbrain to the nucleus accumbens (NAc), and to other forebrain sites, is the major substrate of reward and reinforcement for both natural rewards and addictive drugs. Cocaine binds strongly to the dopamine-reuptake transporter, preventing the reuptake of dopamine into the nerve terminal. Because of this blocking effect, dopamine remains at high concentrations in the synapse and continues to affect adjacent neurons, producing the characteristic cocaine "high." Activated D1 receptor activates the PKA signaling pathway, and this pathway plays a critical role in mediating the behavioral responses to cocaine administration. Cocaine-induced neuroadaptations, including dopamine depletion, may underlie craving and hedonic dysregulation.

Interactions and regulation
* L-Glutamate activates GRM2/GRM3.
* GRM2/GRM3 activates GNAI.
* GNAI inhibits ADCY5.
* ADCY5 activates 3',5'-Cyclic AMP.
* 3',5'-Cyclic AMP activates PKA.
* Dopamine activates DRD1 and DRD2.
* DRD2 activates GNAI.
* DRD1 activates GNAS.
* GNAS activates ADCY5.
* Cocaine (USP) inhibits SLC6A3.
* PKA activates CREB1 group (CREB1, ATF2, ATF4, CREB3, CREB5, ATF6B).
* CREB1 group induces expression of PDYN and BDNF.
* GPSM1 inhibits GNAI.
* RGS9 inhibits GNAI.
* GRIN1 group (GRIN1, GRIN2A, GRIN2B, GRIN2C, GRIN2D, GRIN3A, GRIN3B) binds DLG4.
* CDK5R1 binds CDK5.
* CDK5 activates DLG4 and PPP1R1B by phosphorylation.
* PPP1R1B inhibits PKA.
* The complex of JUN + FOSB induces expression of GRIA2, NFKB1/RELA and CDK5.

Orthologs on the map
* monoamine oxidase (MAO, aofH, K00274) [EC 1.4.3.4]: human MAOA, MAOB
* tyrosine 3-monooxygenase (TH, K00501) [EC 1.14.16.2]: human TH
* aromatic-L-amino-acid/L-tryptophan decarboxylase (DDC, TDC, K01593) [EC 4.1.1.28, 4.1.1.105]: human DDC
* cyclin-dependent kinase 5 (CDK5, K02090) [EC 2.7.11.22]: human CDK5
* nuclear factor NF-kappa-B p105 subunit (NFKB1, K02580): human NFKB1
* dopamine receptor D1 (DRD1, K04144): human DRD1
* dopamine receptor D2 (DRD2, K04145): human DRD2
* protein kinase A (PKA, K04345) [EC 2.7.11.11]: human PRKACA, PRKACB, PRKACG, PRKX; budding yeast TPK1, TPK3, TPK2
* brain-derived neurotrophic factor (BDNF, K04355): human BDNF
* cyclic AMP-dependent transcription factor ATF-4 (ATF4, CREB2, K04374): human ATF4
* transcription factor AP-1 (JUN, K04448): human JUN
* cyclic AMP-dependent transcription factor ATF-2 (ATF2, CREBP1, K04450): human ATF2
* metabotropic glutamate receptor 2 (GRM2, K04605): human GRM2, GRM3
* metabotropic glutamate receptor 3 (GRM3, K04606): human GRM3
* guanine nucleotide-binding protein G(i) subunit alpha (GNAI, K04630): human GNAI1, GNAI2, GNAI3; budding yeast GPA2
* guanine nucleotide-binding protein G(s) subunit alpha (GNAS, K04632): human GNAS
* transcription factor p65 (RELA, K04735): human RELA
* solute carrier family 6 (neurotransmitter transporter, dopamine) member 3 (SLC6A3, DAT, K05036): human SLC6A3
* glutamate receptor 2 (GRIA2, K05198): human GRIA2
* glutamate receptor ionotropic, NMDA 1 (GRIN1, K05208): human GRIN1
* glutamate receptor ionotropic, NMDA 2A (GRIN2A, K05209): human GRIN2A
* glutamate receptor ionotropic, NMDA 2B (GRIN2B, K05210): human GRIN2B
* glutamate receptor ionotropic, NMDA 2C (GRIN2C, K05211): human GRIN2C
* glutamate receptor ionotropic, NMDA 2D (GRIN2D, K05212): human GRIN2D
* glutamate receptor ionotropic, NMDA 3A (GRIN3A, K05213): human GRIN3A
* glutamate receptor ionotropic, NMDA 3B (GRIN3B, K05214): human GRIN3B
* cyclic AMP-responsive element-binding protein 1 (CREB1, K05870): human CREB1
* adenylate cyclase 5 (ADCY5, K08045) [EC 4.6.1.1]: human ADCY5
* MFS transporter, DHA1 family, solute carrier family 18 (vesicular amine transporter), member A1/2 (SLC18A1_2, VMAT, K08155): human SLC18A1, SLC18A2
* protein FosB (FOSB, K09029): human FOSB
* cyclic AMP-responsive element-binding protein 5 (CREB5, CREBPA, K09047): human CREB5
* cyclic AMP-responsive element-binding protein 3 (CREB3, K09048): human CREB3, CREB3L4, CREB3L2, CREB3L3, CREB3L1
* cyclic AMP-dependent transcription factor ATF-6 beta (ATF6B, CREBL1, K09049): human ATF6B
* cyclin-dependent kinase 5 activator 1 (CDK5R1, K11716): human CDK5R1
* discs large protein 4 (DLG4, PSD95, K11828): human DLG4
* regulator of G-protein signaling 9 (RGS9, K13765): human RGS9
* protein phosphatase 1 regulatory subunit 1B (PPP1R1B, DARPP32, K15494): human PPP1R1B
* G-protein signaling modulator 1 (GPSM1, AGS3, K15839): human GPSM1
* proenkephalin B (prodynorphin) (PDYN, PENKB, K15840): human PDYN

Compounds
* L-Glutamate (C00025)
* Hydrogen peroxide (C00027)
* L-Tyrosine (C00082)
* 3,4-Dihydroxy-L-phenylalanine (C00355)
* 3',5'-Cyclic AMP (C00575)
* 3,4-Dihydroxyphenylacetate (C01161)
* Dopamine (C03758)

Related pathways
* Dopaminergic synapse (map04728)

Cross-references
* GO: 0042220

References
* Ron D and Jurd R. The "ups and downs" of signaling cascades in addiction. Sci STKE 2005:re14 (2005) doi:10.1126/stke.3092005re14
* Cunha-Oliveira T et al. Cellular and molecular mechanisms involved in the neurotoxicity of opioid and psychostimulant drugs. Brain Res Rev 58:192-208 (2008) doi:10.1016/j.brainresrev.2008.03.002
* Chen JC et al. Molecular mechanisms of psychostimulant addiction. Chang Gung Med J 32:148-54 (2009)
* Nestler EJ. Is there a common molecular pathway for addiction? Nat Neurosci 8:1445-9 (2005) doi:10.1038/nn1578
* Bowers MS et al. Activator of G protein signaling 3: a gatekeeper of cocaine sensitization and drug seeking. Neuron 42:269-81 (2004) doi:10.1016/S0896-6273(04)00159-X
* Rahman Z et al. RGS9 modulates dopamine signaling in the basal ganglia. Neuron 38:941-52 (2003) doi:10.1016/S0896-6273(03)00321-0
* Horger BA et al. Enhancement of locomotor activity and conditioned reward to cocaine by brain-derived neurotrophic factor. J Neurosci 19:4110-22 (1999) doi:10.1523/JNEUROSCI.19-10-04110.1999
* Mash DC et al. Dopamine transport function is elevated in cocaine users. J Neurochem 81:292-300 (2002) doi:10.1046/j.1471-4159.2002.00820.x
* McClung CA and Nestler EJ. Regulation of gene expression and cocaine reward by CREB and DeltaFosB. Nat Neurosci 6:1208-15 (2003) doi:10.1038/nn1143
* McClung CA et al. DeltaFosB: a molecular switch for long-term adaptation in the brain. Brain Res Mol Brain Res 132:146-54 (2004) doi:10.1016/j.molbrainres.2004.05.014
* Ang E et al. Induction of nuclear factor-kappaB in nucleus accumbens by chronic cocaine administration. J Neurochem 79:221-4 (2001) doi:10.1046/j.1471-4159.2001.00563.x
* Bibb JA et al. Effects of chronic exposure to cocaine are regulated by the neuronal protein Cdk5. Nature 410:376-80 (2001) doi:10.1038/35066591
* Chao J and Nestler EJ. Molecular neurobiology of drug addiction. Annu Rev Med 55:113-32 (2004) doi:10.1146/annurev.med.55.091902.103730
* PubMed ids linked to this entry: 10234039, 11268215, 11595774, 12064476, 12818179, 14566342, 14746512, 15091342, 15582154, 16251986, 16278489, 18440072, 19403004
